MNXR114576: UDP-alpha-D-kanosamine:nebramine alpha-D-kanosaminyltransferase

Reaction: UDP + tobramycin = Nebramine + 3 H(+) + UDP-alpha-D-kanosamine
Mass and charge balanced.
Compounds:
- UDP (MNXM1102128; chebi:58223), C9H11N2O12P2, charge -3, SMILES O=C1C=CN([C@@H]2O[C@H](COP(=O)([O-])OP(=O)([O-])[O-])[C@@H](O)[C@H]2O)C(=O)N1
- tobramycin (MNXM95926; chebi:73678), C18H42N5O9, charge 5, SMILES [NH3+]C[C@H]1O[C@H](O[C@H]2[C@H](O)[C@@H](O[C@H]3O[C@H](CO)[C@@H](O)[C@H]([NH3+])[C@H]3O)[C@H]([NH3+])C[C@@H]2[NH3+])[C@H]([NH3+])C[C@@H]1O
- Nebramine (MNXM163866; chebi:190395), C12H26N4O5, charge 0, SMILES NC[C@H]1O[C@H](O[C@H]2[C@H](O)[C@@H](O)[C@H](N)C[C@@H]2N)[C@H](N)C[C@@H]1O
- H(+) (MNXM1; mnx:PROTON), H, charge 1, SMILES [H+]
- UDP-alpha-D-kanosamine (MNXM5979; chebi:71964), C15H24N3O16P2, charge -1, SMILES [NH3+][C@@H]1[C@@H](O)[C@@H](OP(=O)([O-])OP(=O)([O-])OC[C@H]2O[C@@H](N3C=CC(=O)NC3=O)[C@H](O)[C@@H]2O)O[C@H](CO)[C@H]1O
EC numbers: 2.4.1.-

The same reaction in each source database:
- KEGG R11278 (UDP-alpha-D-kanosamine:nebramine alpha-D-kanosaminyltransferase): UDP-kanosamine + Nebramine <=> UDP + Tobramycin
